Drug group: Pranlukast
KEGG drug group DG01065

Class:
* Anti-allergic agent
* DG01541  Cysteinyl leukotriene receptor antagonist
* Metabolizing enzyme substrate
* DG01633  CYP3A/CYP3A4 substrate
* DG02913  CYP3A4 substrate

Members:
* D08408  Pranlukast (INN)
* D02732  Pranlukast hydrate (JP19)  <JP>

Comment:
* ATC code: R03DC02
